Benzalkonium Compounds
Danio rerio, Comparative Toxicogenomics Database, MeSH D001548

Benzalkonium Compounds results in increased expression of mRNA:
- atf4a, atf6, baxa, casp9, cyp1a, ddit3, hspa5, tnfa, tp53 (PMID 28236482)

Benzalkonium Compounds results in decreased expression of mRNA:
- casp3a, cat, pmaip1 (PMID 28236482)

Benzalkonium Compounds results in increased expression of mRNA alternative form:
- xbp1 (PMID 28236482)

Effects on cell and tissue processes:
- Benzalkonium Compounds promotes the reaction [Benzalkonium Compounds results in increased negative regulation of cell population proliferation], in Liver, Cell Line (PMID 28236482)
- Benzalkonium Compounds promotes the reaction [Glutaral affects the reaction [polihexanide results in increased negative regulation of cell population proliferation]], in Liver, Cell Line (PMID 28236482)
- Benzalkonium Compounds promotes the reaction [Glutaral results in increased negative regulation of cell population proliferation], in Liver, Cell Line (PMID 28236482)
- Benzalkonium Compounds promotes the reaction [polihexanide affects the reaction [Glutaral results in increased negative regulation of cell population proliferation]], in Liver, Cell Line (PMID 28236482)
- Benzalkonium Compounds promotes the reaction [polihexanide results in increased negative regulation of cell population proliferation], in Liver, Cell Line (PMID 28236482)
- Benzalkonium Compounds results in increased negative regulation of cell population proliferation, in Liver, Cell Line (PMID 28236482)
- Glutaral promotes the reaction [Benzalkonium Compounds promotes the reaction [polihexanide results in increased negative regulation of cell population proliferation]], in Liver, Cell Line (PMID 28236482)
- Glutaral promotes the reaction [Benzalkonium Compounds results in increased negative regulation of cell population proliferation], in Liver, Cell Line (PMID 28236482)
- Glutaral promotes the reaction [polihexanide promotes the reaction [Benzalkonium Compounds results in increased negative regulation of cell population proliferation]], in Liver, Cell Line (PMID 28236482)
- polihexanide affects the reaction [Benzalkonium Compounds results in increased negative regulation of cell population proliferation], in Liver, Cell Line (PMID 28236482)
- polihexanide promotes the reaction [Benzalkonium Compounds promotes the reaction [Glutaral results in increased negative regulation of cell population proliferation]], in Liver, Cell Line (PMID 28236482)
- polihexanide promotes the reaction [Glutaral promotes the reaction [Benzalkonium Compounds results in increased negative regulation of cell population proliferation]], in Liver, Cell Line (PMID 28236482)
